4-(5-benzo(1,3)dioxol-5-yl-4-pyridin-2-yl-1H-imidazol-2-yl)benzamide (part 37 of 119)
Homo sapiens, Comparative Toxicogenomics Database, MeSH C459179

- [LDN 193189 co-treated with 4-(5-benzo(1,3)dioxol-5-yl-4-pyridin-2-yl-1H-imidazol-2-yl)benzamide co-treated with FGF2 protein] results in decreased expression of HECTD1 protein (PMID 37664457)
- [LDN 193189 co-treated with 4-(5-benzo(1,3)dioxol-5-yl-4-pyridin-2-yl-1H-imidazol-2-yl)benzamide co-treated with FGF2 protein] results in decreased expression of HELLS protein (PMID 37664457)
- [LDN 193189 co-treated with 4-(5-benzo(1,3)dioxol-5-yl-4-pyridin-2-yl-1H-imidazol-2-yl)benzamide co-treated with FGF2 protein] results in decreased expression of HLA-C protein (PMID 37664457)
- [LDN 193189 co-treated with 4-(5-benzo(1,3)dioxol-5-yl-4-pyridin-2-yl-1H-imidazol-2-yl)benzamide co-treated with FGF2 protein] results in decreased expression of HM13 protein (PMID 37664457)
- [LDN 193189 co-treated with 4-(5-benzo(1,3)dioxol-5-yl-4-pyridin-2-yl-1H-imidazol-2-yl)benzamide co-treated with FGF2 protein] results in decreased expression of HMGA1 protein (PMID 37664457)
- [LDN 193189 co-treated with 4-(5-benzo(1,3)dioxol-5-yl-4-pyridin-2-yl-1H-imidazol-2-yl)benzamide co-treated with FGF2 protein] results in decreased expression of HNRNPAB protein (PMID 37664457)
- [LDN 193189 co-treated with 4-(5-benzo(1,3)dioxol-5-yl-4-pyridin-2-yl-1H-imidazol-2-yl)benzamide co-treated with FGF2 protein] results in decreased expression of HNRNPF protein (PMID 37664457)
- [LDN 193189 co-treated with 4-(5-benzo(1,3)dioxol-5-yl-4-pyridin-2-yl-1H-imidazol-2-yl)benzamide co-treated with FGF2 protein] results in decreased expression of HPRT1 protein (PMID 37664457)
- [LDN 193189 co-treated with 4-(5-benzo(1,3)dioxol-5-yl-4-pyridin-2-yl-1H-imidazol-2-yl)benzamide co-treated with FGF2 protein] results in decreased expression of HSD17B12 protein (PMID 37664457)
- [LDN 193189 co-treated with 4-(5-benzo(1,3)dioxol-5-yl-4-pyridin-2-yl-1H-imidazol-2-yl)benzamide co-treated with FGF2 protein] results in decreased expression of HSD17B4 protein (PMID 37664457)
- [LDN 193189 co-treated with 4-(5-benzo(1,3)dioxol-5-yl-4-pyridin-2-yl-1H-imidazol-2-yl)benzamide co-treated with FGF2 protein] results in decreased expression of HSPA2 protein (PMID 37664457)
- [LDN 193189 co-treated with 4-(5-benzo(1,3)dioxol-5-yl-4-pyridin-2-yl-1H-imidazol-2-yl)benzamide co-treated with FGF2 protein] results in decreased expression of HSPA4 protein (PMID 37664457)
- [LDN 193189 co-treated with 4-(5-benzo(1,3)dioxol-5-yl-4-pyridin-2-yl-1H-imidazol-2-yl)benzamide co-treated with FGF2 protein] results in decreased expression of HSPA5 protein (PMID 37664457)
- [LDN 193189 co-treated with 4-(5-benzo(1,3)dioxol-5-yl-4-pyridin-2-yl-1H-imidazol-2-yl)benzamide co-treated with FGF2 protein] results in decreased expression of HSPA8 protein (PMID 37664457)
- [LDN 193189 co-treated with 4-(5-benzo(1,3)dioxol-5-yl-4-pyridin-2-yl-1H-imidazol-2-yl)benzamide co-treated with FGF2 protein] results in decreased expression of HSPA9 protein (PMID 37664457)
- [LDN 193189 co-treated with 4-(5-benzo(1,3)dioxol-5-yl-4-pyridin-2-yl-1H-imidazol-2-yl)benzamide co-treated with FGF2 protein] results in decreased expression of HSPD1 protein (PMID 37664457)
- [LDN 193189 co-treated with 4-(5-benzo(1,3)dioxol-5-yl-4-pyridin-2-yl-1H-imidazol-2-yl)benzamide co-treated with FGF2 protein] results in decreased expression of HSPE1 protein (PMID 37664457)
- [LDN 193189 co-treated with 4-(5-benzo(1,3)dioxol-5-yl-4-pyridin-2-yl-1H-imidazol-2-yl)benzamide co-treated with FGF2 protein] results in decreased expression of HSPH1 protein (PMID 37664457)
- [LDN 193189 co-treated with 4-(5-benzo(1,3)dioxol-5-yl-4-pyridin-2-yl-1H-imidazol-2-yl)benzamide co-treated with FGF2 protein] results in decreased expression of IARS1 protein (PMID 37664457)
- [LDN 193189 co-treated with 4-(5-benzo(1,3)dioxol-5-yl-4-pyridin-2-yl-1H-imidazol-2-yl)benzamide co-treated with FGF2 protein] results in decreased expression of IDE protein (PMID 37664457)
- [LDN 193189 co-treated with 4-(5-benzo(1,3)dioxol-5-yl-4-pyridin-2-yl-1H-imidazol-2-yl)benzamide co-treated with FGF2 protein] results in decreased expression of IMPDH2 protein (PMID 37664457)
- [LDN 193189 co-treated with 4-(5-benzo(1,3)dioxol-5-yl-4-pyridin-2-yl-1H-imidazol-2-yl)benzamide co-treated with FGF2 protein] results in decreased expression of IPO4 protein (PMID 37664457)
- [LDN 193189 co-treated with 4-(5-benzo(1,3)dioxol-5-yl-4-pyridin-2-yl-1H-imidazol-2-yl)benzamide co-treated with FGF2 protein] results in decreased expression of IPO7 protein (PMID 37664457)
- [LDN 193189 co-treated with 4-(5-benzo(1,3)dioxol-5-yl-4-pyridin-2-yl-1H-imidazol-2-yl)benzamide co-treated with FGF2 protein] results in decreased expression of IQGAP1 protein (PMID 37664457)
- [LDN 193189 co-treated with 4-(5-benzo(1,3)dioxol-5-yl-4-pyridin-2-yl-1H-imidazol-2-yl)benzamide co-treated with FGF2 protein] results in decreased expression of IWS1 protein (PMID 37664457)
- [LDN 193189 co-treated with 4-(5-benzo(1,3)dioxol-5-yl-4-pyridin-2-yl-1H-imidazol-2-yl)benzamide co-treated with FGF2 protein] results in decreased expression of JUP protein (PMID 37664457)
- [LDN 193189 co-treated with 4-(5-benzo(1,3)dioxol-5-yl-4-pyridin-2-yl-1H-imidazol-2-yl)benzamide co-treated with FGF2 protein] results in decreased expression of KARS1 protein (PMID 37664457)
- [LDN 193189 co-treated with 4-(5-benzo(1,3)dioxol-5-yl-4-pyridin-2-yl-1H-imidazol-2-yl)benzamide co-treated with FGF2 protein] results in decreased expression of KIF11 protein (PMID 37664457)
- [LDN 193189 co-treated with 4-(5-benzo(1,3)dioxol-5-yl-4-pyridin-2-yl-1H-imidazol-2-yl)benzamide co-treated with FGF2 protein] results in decreased expression of KNOP1 protein (PMID 37664457)
- [LDN 193189 co-treated with 4-(5-benzo(1,3)dioxol-5-yl-4-pyridin-2-yl-1H-imidazol-2-yl)benzamide co-treated with FGF2 protein] results in decreased expression of KPNA2 protein (PMID 37664457)
- [LDN 193189 co-treated with 4-(5-benzo(1,3)dioxol-5-yl-4-pyridin-2-yl-1H-imidazol-2-yl)benzamide co-treated with FGF2 protein] results in decreased expression of L1TD1 protein (PMID 37664457)
- [LDN 193189 co-treated with 4-(5-benzo(1,3)dioxol-5-yl-4-pyridin-2-yl-1H-imidazol-2-yl)benzamide co-treated with FGF2 protein] results in decreased expression of LARS1 protein (PMID 37664457)
- [LDN 193189 co-treated with 4-(5-benzo(1,3)dioxol-5-yl-4-pyridin-2-yl-1H-imidazol-2-yl)benzamide co-treated with FGF2 protein] results in decreased expression of LAS1L protein (PMID 37664457)
- [LDN 193189 co-treated with 4-(5-benzo(1,3)dioxol-5-yl-4-pyridin-2-yl-1H-imidazol-2-yl)benzamide co-treated with FGF2 protein] results in decreased expression of LASP1 protein (PMID 37664457)
- [LDN 193189 co-treated with 4-(5-benzo(1,3)dioxol-5-yl-4-pyridin-2-yl-1H-imidazol-2-yl)benzamide co-treated with FGF2 protein] results in decreased expression of LIMA1 protein (PMID 37664457)
- [LDN 193189 co-treated with 4-(5-benzo(1,3)dioxol-5-yl-4-pyridin-2-yl-1H-imidazol-2-yl)benzamide co-treated with FGF2 protein] results in decreased expression of LIN28A protein (PMID 37664457)
- [LDN 193189 co-treated with 4-(5-benzo(1,3)dioxol-5-yl-4-pyridin-2-yl-1H-imidazol-2-yl)benzamide co-treated with FGF2 protein] results in decreased expression of LMNA protein (PMID 37664457)
- [LDN 193189 co-treated with 4-(5-benzo(1,3)dioxol-5-yl-4-pyridin-2-yl-1H-imidazol-2-yl)benzamide co-treated with FGF2 protein] results in decreased expression of LONP1 protein (PMID 37664457)
- [LDN 193189 co-treated with 4-(5-benzo(1,3)dioxol-5-yl-4-pyridin-2-yl-1H-imidazol-2-yl)benzamide co-treated with FGF2 protein] results in decreased expression of LPCAT1 protein (PMID 37664457)
- [LDN 193189 co-treated with 4-(5-benzo(1,3)dioxol-5-yl-4-pyridin-2-yl-1H-imidazol-2-yl)benzamide co-treated with FGF2 protein] results in decreased expression of LRPAP1 protein (PMID 37664457)
- [LDN 193189 co-treated with 4-(5-benzo(1,3)dioxol-5-yl-4-pyridin-2-yl-1H-imidazol-2-yl)benzamide co-treated with FGF2 protein] results in decreased expression of LRPPRC protein (PMID 37664457)
- [LDN 193189 co-treated with 4-(5-benzo(1,3)dioxol-5-yl-4-pyridin-2-yl-1H-imidazol-2-yl)benzamide co-treated with FGF2 protein] results in decreased expression of LRRC59 protein (PMID 37664457)
- [LDN 193189 co-treated with 4-(5-benzo(1,3)dioxol-5-yl-4-pyridin-2-yl-1H-imidazol-2-yl)benzamide co-treated with FGF2 protein] results in decreased expression of LRRFIP1 protein (PMID 37664457)
- [LDN 193189 co-treated with 4-(5-benzo(1,3)dioxol-5-yl-4-pyridin-2-yl-1H-imidazol-2-yl)benzamide co-treated with FGF2 protein] results in decreased expression of LSR protein (PMID 37664457)
- [LDN 193189 co-treated with 4-(5-benzo(1,3)dioxol-5-yl-4-pyridin-2-yl-1H-imidazol-2-yl)benzamide co-treated with FGF2 protein] results in decreased expression of LTA4H protein (PMID 37664457)
- [LDN 193189 co-treated with 4-(5-benzo(1,3)dioxol-5-yl-4-pyridin-2-yl-1H-imidazol-2-yl)benzamide co-treated with FGF2 protein] results in decreased expression of LYAR protein (PMID 37664457)
- [LDN 193189 co-treated with 4-(5-benzo(1,3)dioxol-5-yl-4-pyridin-2-yl-1H-imidazol-2-yl)benzamide co-treated with FGF2 protein] results in decreased expression of MAN2A1 protein (PMID 37664457)
- [LDN 193189 co-treated with 4-(5-benzo(1,3)dioxol-5-yl-4-pyridin-2-yl-1H-imidazol-2-yl)benzamide co-treated with FGF2 protein] results in decreased expression of MANF protein (PMID 37664457)
- [LDN 193189 co-treated with 4-(5-benzo(1,3)dioxol-5-yl-4-pyridin-2-yl-1H-imidazol-2-yl)benzamide co-treated with FGF2 protein] results in decreased expression of MAP4 protein (PMID 37664457)
- [LDN 193189 co-treated with 4-(5-benzo(1,3)dioxol-5-yl-4-pyridin-2-yl-1H-imidazol-2-yl)benzamide co-treated with FGF2 protein] results in decreased expression of MARS1 protein (PMID 37664457)
- [LDN 193189 co-treated with 4-(5-benzo(1,3)dioxol-5-yl-4-pyridin-2-yl-1H-imidazol-2-yl)benzamide co-treated with FGF2 protein] results in decreased expression of MCM3 protein (PMID 37664457)
- [LDN 193189 co-treated with 4-(5-benzo(1,3)dioxol-5-yl-4-pyridin-2-yl-1H-imidazol-2-yl)benzamide co-treated with FGF2 protein] results in decreased expression of MCU protein (PMID 37664457)
- [LDN 193189 co-treated with 4-(5-benzo(1,3)dioxol-5-yl-4-pyridin-2-yl-1H-imidazol-2-yl)benzamide co-treated with FGF2 protein] results in decreased expression of MDH2 protein (PMID 37664457)
- [LDN 193189 co-treated with 4-(5-benzo(1,3)dioxol-5-yl-4-pyridin-2-yl-1H-imidazol-2-yl)benzamide co-treated with FGF2 protein] results in decreased expression of MDN1 protein (PMID 37664457)
- [LDN 193189 co-treated with 4-(5-benzo(1,3)dioxol-5-yl-4-pyridin-2-yl-1H-imidazol-2-yl)benzamide co-treated with FGF2 protein] results in decreased expression of METAP1 protein (PMID 37664457)
- [LDN 193189 co-treated with 4-(5-benzo(1,3)dioxol-5-yl-4-pyridin-2-yl-1H-imidazol-2-yl)benzamide co-treated with FGF2 protein] results in decreased expression of METAP2 protein (PMID 37664457)
- [LDN 193189 co-treated with 4-(5-benzo(1,3)dioxol-5-yl-4-pyridin-2-yl-1H-imidazol-2-yl)benzamide co-treated with FGF2 protein] results in decreased expression of MFGE8 protein (PMID 37664457)
- [LDN 193189 co-treated with 4-(5-benzo(1,3)dioxol-5-yl-4-pyridin-2-yl-1H-imidazol-2-yl)benzamide co-treated with FGF2 protein] results in decreased expression of MGST1 protein (PMID 37664457)
- [LDN 193189 co-treated with 4-(5-benzo(1,3)dioxol-5-yl-4-pyridin-2-yl-1H-imidazol-2-yl)benzamide co-treated with FGF2 protein] results in decreased expression of MIA3 protein (PMID 37664457)
- [LDN 193189 co-treated with 4-(5-benzo(1,3)dioxol-5-yl-4-pyridin-2-yl-1H-imidazol-2-yl)benzamide co-treated with FGF2 protein] results in decreased expression of MIX23 protein (PMID 37664457)
- [LDN 193189 co-treated with 4-(5-benzo(1,3)dioxol-5-yl-4-pyridin-2-yl-1H-imidazol-2-yl)benzamide co-treated with FGF2 protein] results in decreased expression of MOV10 protein (PMID 37664457)
- [LDN 193189 co-treated with 4-(5-benzo(1,3)dioxol-5-yl-4-pyridin-2-yl-1H-imidazol-2-yl)benzamide co-treated with FGF2 protein] results in decreased expression of MRPL11 protein (PMID 37664457)
- [LDN 193189 co-treated with 4-(5-benzo(1,3)dioxol-5-yl-4-pyridin-2-yl-1H-imidazol-2-yl)benzamide co-treated with FGF2 protein] results in decreased expression of MRPL12 protein (PMID 37664457)
- [LDN 193189 co-treated with 4-(5-benzo(1,3)dioxol-5-yl-4-pyridin-2-yl-1H-imidazol-2-yl)benzamide co-treated with FGF2 protein] results in decreased expression of MRPL19 protein (PMID 37664457)
- [LDN 193189 co-treated with 4-(5-benzo(1,3)dioxol-5-yl-4-pyridin-2-yl-1H-imidazol-2-yl)benzamide co-treated with FGF2 protein] results in decreased expression of MRPL37 protein (PMID 37664457)
- [LDN 193189 co-treated with 4-(5-benzo(1,3)dioxol-5-yl-4-pyridin-2-yl-1H-imidazol-2-yl)benzamide co-treated with FGF2 protein] results in decreased expression of MRPL39 protein (PMID 37664457)
- [LDN 193189 co-treated with 4-(5-benzo(1,3)dioxol-5-yl-4-pyridin-2-yl-1H-imidazol-2-yl)benzamide co-treated with FGF2 protein] results in decreased expression of MRPL44 protein (PMID 37664457)
- [LDN 193189 co-treated with 4-(5-benzo(1,3)dioxol-5-yl-4-pyridin-2-yl-1H-imidazol-2-yl)benzamide co-treated with FGF2 protein] results in decreased expression of MRPL49 protein (PMID 37664457)
- [LDN 193189 co-treated with 4-(5-benzo(1,3)dioxol-5-yl-4-pyridin-2-yl-1H-imidazol-2-yl)benzamide co-treated with FGF2 protein] results in decreased expression of MRPS17 protein (PMID 37664457)
- [LDN 193189 co-treated with 4-(5-benzo(1,3)dioxol-5-yl-4-pyridin-2-yl-1H-imidazol-2-yl)benzamide co-treated with FGF2 protein] results in decreased expression of MRPS18B protein (PMID 37664457)
- [LDN 193189 co-treated with 4-(5-benzo(1,3)dioxol-5-yl-4-pyridin-2-yl-1H-imidazol-2-yl)benzamide co-treated with FGF2 protein] results in decreased expression of MRPS27 protein (PMID 37664457)
- [LDN 193189 co-treated with 4-(5-benzo(1,3)dioxol-5-yl-4-pyridin-2-yl-1H-imidazol-2-yl)benzamide co-treated with FGF2 protein] results in decreased expression of MRPS28 protein (PMID 37664457)
- [LDN 193189 co-treated with 4-(5-benzo(1,3)dioxol-5-yl-4-pyridin-2-yl-1H-imidazol-2-yl)benzamide co-treated with FGF2 protein] results in decreased expression of MRPS7 protein (PMID 37664457)
- [LDN 193189 co-treated with 4-(5-benzo(1,3)dioxol-5-yl-4-pyridin-2-yl-1H-imidazol-2-yl)benzamide co-treated with FGF2 protein] results in decreased expression of MRTO4 protein (PMID 37664457)
- [LDN 193189 co-treated with 4-(5-benzo(1,3)dioxol-5-yl-4-pyridin-2-yl-1H-imidazol-2-yl)benzamide co-treated with FGF2 protein] results in decreased expression of MSN protein (PMID 37664457)
- [LDN 193189 co-treated with 4-(5-benzo(1,3)dioxol-5-yl-4-pyridin-2-yl-1H-imidazol-2-yl)benzamide co-treated with FGF2 protein] results in decreased expression of MTA3 protein (PMID 37664457)
- [LDN 193189 co-treated with 4-(5-benzo(1,3)dioxol-5-yl-4-pyridin-2-yl-1H-imidazol-2-yl)benzamide co-treated with FGF2 protein] results in decreased expression of MTAP protein (PMID 37664457)
- [LDN 193189 co-treated with 4-(5-benzo(1,3)dioxol-5-yl-4-pyridin-2-yl-1H-imidazol-2-yl)benzamide co-treated with FGF2 protein] results in decreased expression of MTHFD1L protein (PMID 37664457)
- [LDN 193189 co-treated with 4-(5-benzo(1,3)dioxol-5-yl-4-pyridin-2-yl-1H-imidazol-2-yl)benzamide co-treated with FGF2 protein] results in decreased expression of MTHFD1 protein (PMID 37664457)
- [LDN 193189 co-treated with 4-(5-benzo(1,3)dioxol-5-yl-4-pyridin-2-yl-1H-imidazol-2-yl)benzamide co-treated with FGF2 protein] results in decreased expression of MTHFD2 protein (PMID 37664457)
- [LDN 193189 co-treated with 4-(5-benzo(1,3)dioxol-5-yl-4-pyridin-2-yl-1H-imidazol-2-yl)benzamide co-treated with FGF2 protein] results in decreased expression of MTREX protein (PMID 37664457)
- [LDN 193189 co-treated with 4-(5-benzo(1,3)dioxol-5-yl-4-pyridin-2-yl-1H-imidazol-2-yl)benzamide co-treated with FGF2 protein] results in decreased expression of MYADM protein (PMID 37664457)
- [LDN 193189 co-treated with 4-(5-benzo(1,3)dioxol-5-yl-4-pyridin-2-yl-1H-imidazol-2-yl)benzamide co-treated with FGF2 protein] results in decreased expression of MYBBP1A protein (PMID 37664457)
- [LDN 193189 co-treated with 4-(5-benzo(1,3)dioxol-5-yl-4-pyridin-2-yl-1H-imidazol-2-yl)benzamide co-treated with FGF2 protein] results in decreased expression of MYCBP protein (PMID 37664457)
- [LDN 193189 co-treated with 4-(5-benzo(1,3)dioxol-5-yl-4-pyridin-2-yl-1H-imidazol-2-yl)benzamide co-treated with FGF2 protein] results in decreased expression of MYG1 protein (PMID 37664457)
- [LDN 193189 co-treated with 4-(5-benzo(1,3)dioxol-5-yl-4-pyridin-2-yl-1H-imidazol-2-yl)benzamide co-treated with FGF2 protein] results in decreased expression of MYL6 protein (PMID 37664457)
- [LDN 193189 co-treated with 4-(5-benzo(1,3)dioxol-5-yl-4-pyridin-2-yl-1H-imidazol-2-yl)benzamide co-treated with FGF2 protein] results in decreased expression of MYL9 protein (PMID 37664457)
- [LDN 193189 co-treated with 4-(5-benzo(1,3)dioxol-5-yl-4-pyridin-2-yl-1H-imidazol-2-yl)benzamide co-treated with FGF2 protein] results in decreased expression of NAA15 protein (PMID 37664457)
- [LDN 193189 co-treated with 4-(5-benzo(1,3)dioxol-5-yl-4-pyridin-2-yl-1H-imidazol-2-yl)benzamide co-treated with FGF2 protein] results in decreased expression of NARS1 protein (PMID 37664457)
- [LDN 193189 co-treated with 4-(5-benzo(1,3)dioxol-5-yl-4-pyridin-2-yl-1H-imidazol-2-yl)benzamide co-treated with FGF2 protein] results in decreased expression of NASP protein (PMID 37664457)
- [LDN 193189 co-treated with 4-(5-benzo(1,3)dioxol-5-yl-4-pyridin-2-yl-1H-imidazol-2-yl)benzamide co-treated with FGF2 protein] results in decreased expression of NAT10 protein (PMID 37664457)
- [LDN 193189 co-treated with 4-(5-benzo(1,3)dioxol-5-yl-4-pyridin-2-yl-1H-imidazol-2-yl)benzamide co-treated with FGF2 protein] results in decreased expression of NCLN protein (PMID 37664457)
- [LDN 193189 co-treated with 4-(5-benzo(1,3)dioxol-5-yl-4-pyridin-2-yl-1H-imidazol-2-yl)benzamide co-treated with FGF2 protein] results in decreased expression of NCL protein (PMID 37664457)
- [LDN 193189 co-treated with 4-(5-benzo(1,3)dioxol-5-yl-4-pyridin-2-yl-1H-imidazol-2-yl)benzamide co-treated with FGF2 protein] results in decreased expression of NDUFAB1 protein (PMID 37664457)
- [LDN 193189 co-treated with 4-(5-benzo(1,3)dioxol-5-yl-4-pyridin-2-yl-1H-imidazol-2-yl)benzamide co-treated with FGF2 protein] results in decreased expression of NDUFAF2 protein (PMID 37664457)
- [LDN 193189 co-treated with 4-(5-benzo(1,3)dioxol-5-yl-4-pyridin-2-yl-1H-imidazol-2-yl)benzamide co-treated with FGF2 protein] results in decreased expression of NGDN protein (PMID 37664457)
- [LDN 193189 co-treated with 4-(5-benzo(1,3)dioxol-5-yl-4-pyridin-2-yl-1H-imidazol-2-yl)benzamide co-treated with FGF2 protein] results in decreased expression of NHERF1 protein (PMID 37664457)
- [LDN 193189 co-treated with 4-(5-benzo(1,3)dioxol-5-yl-4-pyridin-2-yl-1H-imidazol-2-yl)benzamide co-treated with FGF2 protein] results in decreased expression of NHP2 protein (PMID 37664457)
- [LDN 193189 co-treated with 4-(5-benzo(1,3)dioxol-5-yl-4-pyridin-2-yl-1H-imidazol-2-yl)benzamide co-treated with FGF2 protein] results in decreased expression of NIFK protein (PMID 37664457)
- [LDN 193189 co-treated with 4-(5-benzo(1,3)dioxol-5-yl-4-pyridin-2-yl-1H-imidazol-2-yl)benzamide co-treated with FGF2 protein] results in decreased expression of NLE1 protein (PMID 37664457)
- [LDN 193189 co-treated with 4-(5-benzo(1,3)dioxol-5-yl-4-pyridin-2-yl-1H-imidazol-2-yl)benzamide co-treated with FGF2 protein] results in decreased expression of NLN protein (PMID 37664457)
- [LDN 193189 co-treated with 4-(5-benzo(1,3)dioxol-5-yl-4-pyridin-2-yl-1H-imidazol-2-yl)benzamide co-treated with FGF2 protein] results in decreased expression of NME1 protein (PMID 37664457)
- [LDN 193189 co-treated with 4-(5-benzo(1,3)dioxol-5-yl-4-pyridin-2-yl-1H-imidazol-2-yl)benzamide co-treated with FGF2 protein] results in decreased expression of NOC2L protein (PMID 37664457)
- [LDN 193189 co-treated with 4-(5-benzo(1,3)dioxol-5-yl-4-pyridin-2-yl-1H-imidazol-2-yl)benzamide co-treated with FGF2 protein] results in decreased expression of NOL11 protein (PMID 37664457)
- [LDN 193189 co-treated with 4-(5-benzo(1,3)dioxol-5-yl-4-pyridin-2-yl-1H-imidazol-2-yl)benzamide co-treated with FGF2 protein] results in decreased expression of NOL6 protein (PMID 37664457)
- [LDN 193189 co-treated with 4-(5-benzo(1,3)dioxol-5-yl-4-pyridin-2-yl-1H-imidazol-2-yl)benzamide co-treated with FGF2 protein] results in decreased expression of NOLC1 protein (PMID 37664457)
- [LDN 193189 co-treated with 4-(5-benzo(1,3)dioxol-5-yl-4-pyridin-2-yl-1H-imidazol-2-yl)benzamide co-treated with FGF2 protein] results in decreased expression of NOMO1 protein (PMID 37664457)
- [LDN 193189 co-treated with 4-(5-benzo(1,3)dioxol-5-yl-4-pyridin-2-yl-1H-imidazol-2-yl)benzamide co-treated with FGF2 protein] results in decreased expression of NOP16 protein (PMID 37664457)
- [LDN 193189 co-treated with 4-(5-benzo(1,3)dioxol-5-yl-4-pyridin-2-yl-1H-imidazol-2-yl)benzamide co-treated with FGF2 protein] results in decreased expression of NOP2 protein (PMID 37664457)
- [LDN 193189 co-treated with 4-(5-benzo(1,3)dioxol-5-yl-4-pyridin-2-yl-1H-imidazol-2-yl)benzamide co-treated with FGF2 protein] results in decreased expression of NOP56 protein (PMID 37664457)
- [LDN 193189 co-treated with 4-(5-benzo(1,3)dioxol-5-yl-4-pyridin-2-yl-1H-imidazol-2-yl)benzamide co-treated with FGF2 protein] results in decreased expression of NOP58 protein (PMID 37664457)
- [LDN 193189 co-treated with 4-(5-benzo(1,3)dioxol-5-yl-4-pyridin-2-yl-1H-imidazol-2-yl)benzamide co-treated with FGF2 protein] results in decreased expression of NOSIP protein (PMID 37664457)
- [LDN 193189 co-treated with 4-(5-benzo(1,3)dioxol-5-yl-4-pyridin-2-yl-1H-imidazol-2-yl)benzamide co-treated with FGF2 protein] results in decreased expression of NPM1 protein (PMID 37664457)
- [LDN 193189 co-treated with 4-(5-benzo(1,3)dioxol-5-yl-4-pyridin-2-yl-1H-imidazol-2-yl)benzamide co-treated with FGF2 protein] results in decreased expression of NPM3 protein (PMID 37664457)
- [LDN 193189 co-treated with 4-(5-benzo(1,3)dioxol-5-yl-4-pyridin-2-yl-1H-imidazol-2-yl)benzamide co-treated with FGF2 protein] results in decreased expression of NPTN protein (PMID 37664457)
- [LDN 193189 co-treated with 4-(5-benzo(1,3)dioxol-5-yl-4-pyridin-2-yl-1H-imidazol-2-yl)benzamide co-treated with FGF2 protein] results in decreased expression of NRDC protein (PMID 37664457)
- [LDN 193189 co-treated with 4-(5-benzo(1,3)dioxol-5-yl-4-pyridin-2-yl-1H-imidazol-2-yl)benzamide co-treated with FGF2 protein] results in decreased expression of NSUN2 protein (PMID 37664457)
- [LDN 193189 co-treated with 4-(5-benzo(1,3)dioxol-5-yl-4-pyridin-2-yl-1H-imidazol-2-yl)benzamide co-treated with FGF2 protein] results in decreased expression of NT5DC1 protein (PMID 37664457)
- [LDN 193189 co-treated with 4-(5-benzo(1,3)dioxol-5-yl-4-pyridin-2-yl-1H-imidazol-2-yl)benzamide co-treated with FGF2 protein] results in decreased expression of NTMT1 protein (PMID 37664457)
- [LDN 193189 co-treated with 4-(5-benzo(1,3)dioxol-5-yl-4-pyridin-2-yl-1H-imidazol-2-yl)benzamide co-treated with FGF2 protein] results in decreased expression of NUDCD1 protein (PMID 37664457)
- [LDN 193189 co-treated with 4-(5-benzo(1,3)dioxol-5-yl-4-pyridin-2-yl-1H-imidazol-2-yl)benzamide co-treated with FGF2 protein] results in decreased expression of NUDC protein (PMID 37664457)
- [LDN 193189 co-treated with 4-(5-benzo(1,3)dioxol-5-yl-4-pyridin-2-yl-1H-imidazol-2-yl)benzamide co-treated with FGF2 protein] results in decreased expression of NUFIP2 protein (PMID 37664457)
- [LDN 193189 co-treated with 4-(5-benzo(1,3)dioxol-5-yl-4-pyridin-2-yl-1H-imidazol-2-yl)benzamide co-treated with FGF2 protein] results in decreased expression of NUP153 protein (PMID 37664457)
- [LDN 193189 co-treated with 4-(5-benzo(1,3)dioxol-5-yl-4-pyridin-2-yl-1H-imidazol-2-yl)benzamide co-treated with FGF2 protein] results in decreased expression of NUP155 protein (PMID 37664457)
- [LDN 193189 co-treated with 4-(5-benzo(1,3)dioxol-5-yl-4-pyridin-2-yl-1H-imidazol-2-yl)benzamide co-treated with FGF2 protein] results in decreased expression of NUP160 protein (PMID 37664457)
- [LDN 193189 co-treated with 4-(5-benzo(1,3)dioxol-5-yl-4-pyridin-2-yl-1H-imidazol-2-yl)benzamide co-treated with FGF2 protein] results in decreased expression of NUP35 protein (PMID 37664457)
- [LDN 193189 co-treated with 4-(5-benzo(1,3)dioxol-5-yl-4-pyridin-2-yl-1H-imidazol-2-yl)benzamide co-treated with FGF2 protein] results in decreased expression of NUP62 protein (PMID 37664457)
- [LDN 193189 co-treated with 4-(5-benzo(1,3)dioxol-5-yl-4-pyridin-2-yl-1H-imidazol-2-yl)benzamide co-treated with FGF2 protein] results in decreased expression of NUP93 protein (PMID 37664457)
- [LDN 193189 co-treated with 4-(5-benzo(1,3)dioxol-5-yl-4-pyridin-2-yl-1H-imidazol-2-yl)benzamide co-treated with FGF2 protein] results in decreased expression of OAT protein (PMID 37664457)
- [LDN 193189 co-treated with 4-(5-benzo(1,3)dioxol-5-yl-4-pyridin-2-yl-1H-imidazol-2-yl)benzamide co-treated with FGF2 protein] results in decreased expression of OCIAD1 protein (PMID 37664457)
- [LDN 193189 co-treated with 4-(5-benzo(1,3)dioxol-5-yl-4-pyridin-2-yl-1H-imidazol-2-yl)benzamide co-treated with FGF2 protein] results in decreased expression of OPA1 protein (PMID 37664457)
- [LDN 193189 co-treated with 4-(5-benzo(1,3)dioxol-5-yl-4-pyridin-2-yl-1H-imidazol-2-yl)benzamide co-treated with FGF2 protein] results in decreased expression of P3H1 protein (PMID 37664457)
- [LDN 193189 co-treated with 4-(5-benzo(1,3)dioxol-5-yl-4-pyridin-2-yl-1H-imidazol-2-yl)benzamide co-treated with FGF2 protein] results in decreased expression of PAK1 protein (PMID 37664457)
- [LDN 193189 co-treated with 4-(5-benzo(1,3)dioxol-5-yl-4-pyridin-2-yl-1H-imidazol-2-yl)benzamide co-treated with FGF2 protein] results in decreased expression of PAWR protein (PMID 37664457)
- [LDN 193189 co-treated with 4-(5-benzo(1,3)dioxol-5-yl-4-pyridin-2-yl-1H-imidazol-2-yl)benzamide co-treated with FGF2 protein] results in decreased expression of PDCD11 protein (PMID 37664457)
- [LDN 193189 co-treated with 4-(5-benzo(1,3)dioxol-5-yl-4-pyridin-2-yl-1H-imidazol-2-yl)benzamide co-treated with FGF2 protein] results in decreased expression of PDCL3 protein (PMID 37664457)
- [LDN 193189 co-treated with 4-(5-benzo(1,3)dioxol-5-yl-4-pyridin-2-yl-1H-imidazol-2-yl)benzamide co-treated with FGF2 protein] results in decreased expression of PDIA4 protein (PMID 37664457)
- [LDN 193189 co-treated with 4-(5-benzo(1,3)dioxol-5-yl-4-pyridin-2-yl-1H-imidazol-2-yl)benzamide co-treated with FGF2 protein] results in decreased expression of PDLIM1 protein (PMID 37664457)
- [LDN 193189 co-treated with 4-(5-benzo(1,3)dioxol-5-yl-4-pyridin-2-yl-1H-imidazol-2-yl)benzamide co-treated with FGF2 protein] results in decreased expression of PDPR protein (PMID 37664457)
- [LDN 193189 co-treated with 4-(5-benzo(1,3)dioxol-5-yl-4-pyridin-2-yl-1H-imidazol-2-yl)benzamide co-treated with FGF2 protein] results in decreased expression of PELP1 protein (PMID 37664457)
- [LDN 193189 co-treated with 4-(5-benzo(1,3)dioxol-5-yl-4-pyridin-2-yl-1H-imidazol-2-yl)benzamide co-treated with FGF2 protein] results in decreased expression of PEPD protein (PMID 37664457)
- [LDN 193189 co-treated with 4-(5-benzo(1,3)dioxol-5-yl-4-pyridin-2-yl-1H-imidazol-2-yl)benzamide co-treated with FGF2 protein] results in decreased expression of PES1 protein (PMID 37664457)
- [LDN 193189 co-treated with 4-(5-benzo(1,3)dioxol-5-yl-4-pyridin-2-yl-1H-imidazol-2-yl)benzamide co-treated with FGF2 protein] results in decreased expression of PFAS protein (PMID 37664457)
- [LDN 193189 co-treated with 4-(5-benzo(1,3)dioxol-5-yl-4-pyridin-2-yl-1H-imidazol-2-yl)benzamide co-treated with FGF2 protein] results in decreased expression of PFKP protein (PMID 37664457)
- [LDN 193189 co-treated with 4-(5-benzo(1,3)dioxol-5-yl-4-pyridin-2-yl-1H-imidazol-2-yl)benzamide co-treated with FGF2 protein] results in decreased expression of PGAM5 protein (PMID 37664457)
- [LDN 193189 co-treated with 4-(5-benzo(1,3)dioxol-5-yl-4-pyridin-2-yl-1H-imidazol-2-yl)benzamide co-treated with FGF2 protein] results in decreased expression of PGM2L1 protein (PMID 37664457)
- [LDN 193189 co-treated with 4-(5-benzo(1,3)dioxol-5-yl-4-pyridin-2-yl-1H-imidazol-2-yl)benzamide co-treated with FGF2 protein] results in decreased expression of PHAX protein (PMID 37664457)
- [LDN 193189 co-treated with 4-(5-benzo(1,3)dioxol-5-yl-4-pyridin-2-yl-1H-imidazol-2-yl)benzamide co-treated with FGF2 protein] results in decreased expression of PHGDH protein (PMID 37664457)
- [LDN 193189 co-treated with 4-(5-benzo(1,3)dioxol-5-yl-4-pyridin-2-yl-1H-imidazol-2-yl)benzamide co-treated with FGF2 protein] results in decreased expression of PKP2 protein (PMID 37664457)
- [LDN 193189 co-treated with 4-(5-benzo(1,3)dioxol-5-yl-4-pyridin-2-yl-1H-imidazol-2-yl)benzamide co-treated with FGF2 protein] results in decreased expression of PLCB3 protein (PMID 37664457)
- [LDN 193189 co-treated with 4-(5-benzo(1,3)dioxol-5-yl-4-pyridin-2-yl-1H-imidazol-2-yl)benzamide co-treated with FGF2 protein] results in decreased expression of PLK1 protein (PMID 37664457)
- [LDN 193189 co-treated with 4-(5-benzo(1,3)dioxol-5-yl-4-pyridin-2-yl-1H-imidazol-2-yl)benzamide co-treated with FGF2 protein] results in decreased expression of PMPCB protein (PMID 37664457)
- [LDN 193189 co-treated with 4-(5-benzo(1,3)dioxol-5-yl-4-pyridin-2-yl-1H-imidazol-2-yl)benzamide co-treated with FGF2 protein] results in decreased expression of PNP protein (PMID 37664457)
- [LDN 193189 co-treated with 4-(5-benzo(1,3)dioxol-5-yl-4-pyridin-2-yl-1H-imidazol-2-yl)benzamide co-treated with FGF2 protein] results in decreased expression of PNPT1 protein (PMID 37664457)
